iron metabolism in Escherichia coli O26:H11 str. 11368
Subsystem of iECO26_1355, a genome-scale metabolic model of Escherichia coli O26:H11 str. 11368. It holds 2 reactions and 2 genes.

- Iron [extracellular space] ⇌ Iron [periplasm]. Iron transporter, encoded by ECO26_2862 or ECO26_2861.
- Iron [periplasm] ⇌ Iron [cytosol]. Iron transporter, encoded by ECO26_2862 or ECO26_2861.

Genes: ECO26_2862, ECO26_2861